Curated chemical-gene interactions, Comparative Toxicogenomics Database
Organism: Homo sapiens

Interactions in context:
- the compound inhibits the reaction [epibatidine binds to [CHRNA3 protein binds to CHRNB4 protein]] (PMID 21942635)

Compound: 2-(1'-methyl-2'-pyrrolidinyl)-7-hydroxy-1,4-benzodioxane (MeSH C569671)
